Organism: Homo sapiens

Complexes listed under this subunit:
- [this subunit] x2 [PDB; PDB:7k3y, PDB:7k3c]

Subunit: KRT8